Viridiplantae: enzymatic reactions outside pathways, EC 1.14 (part 1 of 3)

Source: PlantCyc

Reactions (part 1 of 3):
- (-)-9β-pimara-7,15-diene + dioxygen + a reduced [NADPH-hemoprotein reductase] => (-)-9β-pimara-7,15-dien-19-oate + an oxidized [NADPH-hemoprotein reductase] + H2O + H+ (EC 1.14.14.111; RXN-12883)
   enzyme: 9β-pimara-7,15-diene oxidase [Oryza sativa], encoded by CYP99A3; activated by (-)-jasmonate; evidence: PMID 21175892, 17872948. Note: Utilizing the recoded and N-terminally modified gene of CYP999A3 from Oryza sativa and expressing the rCYP99A3 in E. coli the molecular function of the cytochrome P450 dependent CYP99A3 as a 9β-pimara-7,15-diene oxidase has been demonstrated. CYP99A3 catalyzes the sequential oxidation of the C-19 methyl group of (-)-9β-pimara-7,15-diene to yield (-)-9β-pimara-7,15-dien-19-oate. Those oxidation steps include the transient formation of an diterpenoid alcohol ((-)-9β-pimara-7,15-dien-19-ol), an diterpenoid aldehyde ((-)-9β-pimara-7,15-dien-19-al) and finally the diterpenoid carboxylic acid |(-)-9β-pimara-7,15-dien-19-oate), considered an early intermediate in the momilactone A synthesis which is supported by its natural occurrence in Oryza sativa. In addition, the C19 transformation appears to be a requirement towards the formation of the 19,6-γ-lactone ring which not only finalizes the core structure of styrene but is also eponymous for the compound. The involvement of CYP99A3 had already been indicated by the strong suppression of momilactone biosynthesis when CYP99A3 was knocked-out in Oryza sativa. CYP99A3 was also able to catalyze the same oxidation sequence with 9β-stemod-13(17)-ene to form 9β-stemod-13(17)-en-19-oate via 9β-stemod-13(17)-en-19-ol and 9β-stemod-13(17)-en-19-al. Although those compounds have not yet been identified in Oryza it might provide indication towards the metabolic fate of the ambiguous 9β-stemod-13(17)-ene.
- a flavanone + a reduced [NADPH-hemoprotein reductase] + dioxygen => a flavone + an oxidized [NADPH-hemoprotein reductase] + H2O (EC 1.14.19.76; RXN-19646)
   enzyme: flavone synthase II [Oryza sativa], encoded by CYP93G1 (Os04g0101400); evidence: PMID 24843076. Note: In dicots, genes encoding EC 1.14.14.162, flavanone 2-hydroxylase and EC 1.14.19.76, flavone synthase II are very similar. A BLASTP search of the rice proteome for sequences with closest homology to CYP93G2, which encodes a flavanone 2-hydroxylase, identifed the CYP93G1 gene as a potential candidate for encoding EC 1.14.19.76, flavone synthase II. Like CYP93G2, with which it shares 60% identity, the CYP93G1 gene encodes a cytochrome P450 protein containing diagnostic signatures of a Pro hinge region, an oxygen-binding pocket, and a heme-binding motif. To characterize the protein, the coding region of the gene was expressed in the yeast Saccharomyces cerevisiae, and microsomes prepared from recombinant yeast cells were incubated with flavanone substrates in the presence of NADPH. CYP93G1-expressing microsomes catalyzed the conversion of (2S)-naringenin to apigenin and (2S)-eriodictyol to luteolin. In addition, the coding sequence of CYP93G1 was placed under the control of the cauliflower mosaic virus 35S promoter and transformed into the Arabidopsis thaliana transparent F3H mutant, which lacks EC 1.14.11.9, flavanone 3-dioxygenase. In addition, rice genes encoding EC 1.14.20.5, flavone synthase I were also transformed into the mutants. HPLC-MS/MS analysis detected the presence of the flavones apigenin, luteolin, and chrysoeriol (which are not naturally present in Arabidopsis) only in the CYP93G1 transgenic plants. The plants also contained different O-glycosides of the flavones. A mutant rice line lacking the gene function was derived from a hemizygous insertion parent that harbors a T-DNA insertion in the second exon of the gene. The mutants lacked tricin and its O-glycosides, and instead showed significant increases (2- to 60-fold) in the accumulation of different flavone C-glycosides. Thus CYP93G1 is essential for the biosynthesis of tricin-derived metabolites.
   enzyme: flavone synthase II [Glycyrrhiza echinata], encoded by CYP93B2; inhibited by ancymidol, Fe2+; evidence: PMID 10652133. Note: The cDNA encoding flavone synthase II (CYP93B2) was isolated from Gerbera hybrida and its molecular function determined in yeast following recombinant expression of the protein. It has been shown for the first time that a gene (FNS) is directly correlated with an enzyme activity allocated to flavone biosynthesis but only in lines with dominant wild-type alleles and not recessive alleles (fns fns). The enzyme is an cytochrome P450 dependent monooxygenase catalyzing the 2,3-desaturation of flavanones such as naringenin and eriodictyol to form the corresponding flavones apigenin and luteolin, respectively.
   enzyme: flavone synthase II [Ocimum basilicum], encoded by CYP93B23; evidence: PMID 23184958. Note: CYP93B23 is a cytochrome p450 monooxygenase capabable of catalyzing the formation of apigenin from (2R)-naringenin when expressed in yeast microsomes. It also shows significantly lower levels of activty against sarukanetin (25%) and carthamidin-7-methyl ether (5%) while showing no activity against carthamidin-7-methyl ether under the same conditions.
- campest-4-en-3-one + dioxygen + a reduced [NADPH-hemoprotein reductase] => (22S)-22-hydroxy-campest-4-en-3-one + H2O + an oxidized [NADPH-hemoprotein reductase] (EC 1.14.14.178; RXN-4231)
   enzyme: campest-4-en-3-one hydroxylase [Arabidopsis thaliana], encoded by CYP90B1 (AT3G50660); evidence: PMID 16460510, 11489171, 11319239, 12350224. Note: In Arabidopsis DWF4 encodes a cytochrome P450 monooxygenases described as a steroid 22α hydroxylase. The phenotype of Arabidopsis dwf4 mutant plants, shown to accumulate 22α-hydroxylated precursors, is rescued by feeding of 22α-hydroxylated brassinosteroids to the mutant plants. Similarly, the ectopic overexpression of the DWF4 cDNA increases the levels of 22α-hydroxylated brassinosteroids. Brassinazole, a triazole-type brassinosteroid biosynthesis inhibitor inducing dwarfism in various plant species, was shown to inhibit hydroxylation of brassinosteroids at position C-22 by binding the DWF4 protein. Key notes on the enzyme: Addition of brassinazole to the E.coli-expressed recombinant DWF4 protein induced a type II absorbance shift of the heme Soret band from 416 to 421 nm, indicating that the triazole group of brassinazole directly coordinates with the heme iron of DWF4. The dissociation constant Kd for brassinazole is 1.05 μM. Similarly, the triazole-type fungicide triadimefon was shown to induce a brassinosteroid-deficient phenotype and to bind the DWF4 protein (Kd=2.5 μM). In both experiments, the recombinant DWF4 proteins was unable to catalyze the conversion of campesterol to its hydroxylated form. The lack of electron-transport system (NADPH-cytochrome P450 reductase, cytochrome b5, NADH- cytochrome b5 reductase) in E.coli was postulated to be the cause of this observation [PMID 12350224, 11319239]. In a recent report, however, the gene was reported to have been expressed in E. coli from which it was partially purified. The recombinant protein was able to catalyze the hydroxylation of a variety of C27, C28 and C29 sterols: cholesterol (C27) was the best substrate, followed by campesterol (C28), while sitosterol (C29) was a poor substrate.
- L-phenylalanine + 2 reduced [NADPH-hemoprotein reductase] + 2 dioxygen => (E)-phenylacetaldehyde oxime + 2 oxidized [NADPH-hemoprotein reductase] + 3 H2O + CO2 (EC 1.14.14.40; RXN-4602)
   enzyme: L-phenylalanine N-monooxygenase [Arabidopsis thaliana], encoded by CYP79A2 (AT5G05260). Note: CYP79A2 has a narrow substrate specificity. Neither tyrosine, tryptophan, methionine, nor homophenylalanine is metabolized by it. Tween 80, at a final concentration of 0.083% (v/v) stimulates the enzyme activity by 1.5 fold. Reduced glutathione, at a final concentration of 3 mM, also stimulates the enzyme activity.
- gibberellin A28 + 2-oxoglutarate + dioxygen => (2βOH)-gibberellin28 + succinate + CO2 (EC 1.14.11; RXN-6547)
   enzyme: gibberellin A28,oxoglutarate:oxygen oxidoreductase [Cucurbita maxima], encoded by GA3ox1; evidence: PMID 9286114. Note: The gibberellin 2β,3β-hydroxylase (GA 2,3-OX) was first partially purified from the endosperm of Curcubita maxima. It was first demonstrated to allow the 3 -hydroxylation of GA15 into GA37, and was characterized as a 2-oxoglutarate-dependent GA 3 -hydroxylase, the activity of which was enhanced by the addition of ascorbate, Fe2+, DTT and catalase. Later, the gene encoding this protein was isolated from the endosperm of the same plant. This gene was expressed in E. coli. The recombinant gibberellin 3β-hydroxylase (GA3OX) present in the bacterial cell lysate was shown to have the 3β-hydroxylase activity previously reported with the native protein, but to also catalyze 2β-hydroxylations of GAs. Accordingly, the enzyme was renamed gibberellin 2 3 -hydroxylase. The bacterial cell lysate containing GA 2 3 -OX was used to assess the conversion efficiency of the protein towards a number of radiolabeled gibberellins (GAs). Of the various GAs tested GA15, GA24, GA25 and GA17 were found to be the best substrates for 3β-hydroxylation (GA12-aldehyde, GA12, GA9 and GA20 were also hydroxylated albeit less efficiently). Moreover, GA25, GA13, GA28 and GA4 (poorly) were 2β-hydroxylated. This demonstrates that Curcubita maxima gibberellin 2 3 -hydroxylase has a very broad susbtrate specificity. The recombinant enzyme, however, prefers substrates containing C20-alcohol, aldehyde or carboxylic acid groups, such as GA15, GA24, GA25, respectively. It catalyzes, at lower efficiency, the hydroxylation at position 2β of those GA precursors containing a C20-carboxylic acid group (GA25, GA13 and GA17). All other substrates, including C19 GAs, were only hydroxylated at the 3β position.
- a 2-acyl-4,6-bisprenylphloroglucinol + dioxygen + a reduced two electron carrier => an α bitter acid + H2O + an oxidized electron carrier (EC 1.14.99.M4; RXN-18453)
   enzyme: deoxyhumulone oxidase [Humulus lupulus], gene not recorded. Note: This protein has not been purified. In fact, the exact nature of the 'factor' allowing for the conversion of deoxyhumulone into humulone has not been irrevocably established but several characteristics suggest it is a protein (e.g. loss of activity after prolonged storage and heating, solubilization in protein fraction after size exclusion, optimum at 25-30 degree C and pH 7 ).
- (2S)-sakuranetin + dioxygen + a reduced [NADPH-hemoprotein reductase] => carthamidin-7-methyl ether + H2O + an oxidized [NADPH-hemoprotein reductase] (EC 1.14.14; RXN-14754)
   enzyme: sakuranetin 6-hydroxylase [Ocimum basilicum], encoded by CYP82D33; inhibited by (2S)-sakuranetin; evidence: PMID 23184958. Note: Genkwanin 6-hydroxylase is a cytochrome p450 flavonoid hydroxylase. Its activity was assayed using recombinant protein expressed in the microsomes of yeast. Under the same experimental conditions, It has lower activity against sarukanetin (38%) and apigenin-7,4'-dimethyl ether (21%). Meanwhile, it shows no activity against salvigenin under linear reaction conditions suggesting that a 7-O-methylation is required for the substrates of this enzyme.
   enzyme: sakuranetin 6-hydroxylase [Mentha x piperita], encoded by CYP82D62; evidence: PMID 23184958. Note: CYP82D62 is a cytochrome p450 flavonoid hydroxylase. Its activity was assayed using recombinant protein expressed in the microsomes of yeast. Under the same experimental conditions, it has lower activity against sarukanetin (90%) and apigenin-7,4'-dimethyl ether (70%).
- (E)-(4-hydroxyphenyl)acetaldehyde oxime + a reduced [NADPH-hemoprotein reductase] + dioxygen => (S)-4-hydroxymandelonitrile + an oxidized [NADPH-hemoprotein reductase] + 2 H2O (EC 1.14.14.37; 1.14.13.68-RXN)
   enzyme: 4-hydroxyphenylacetaldehyde oxime monooxygenase [Sorghum bicolor], encoded by cyp71E1; located in membrane; evidence: PMID 9484480, 9414567, 10049494. Note: 4-hydroxyphenylacetaldehyde oxime monooxygenase is a bifunctional enzyme that catalyzes a dehydration and a C-hydroxylation in dhurrin biosynthesis. The enzyme was isolated from microsomes prepared from etiolated seedlings of sorghum and purified. When reconstituted in the presence of a soluble uridine diphosphate glucose glucosyltransferase, the oxime was converted to dhurrin. The enzyme is not very stringent as far as substrate requirements. It metabolizes aromatic oximes much more efficiently than aliphatic oximes, and prefers NADPH over NADH.
- ent-isokaurene + dioxygen + a reduced [NADPH-hemoprotein reductase] => ent-isokaurene-2β,3β-diol + H2O + an oxidized [NADPH-hemoprotein reductase] (EC 1.14.14.76; RXN-18939)
   enzyme: ent-isokaurene C2/C3-hydroxylase, encoded by Pavir.1KG382400, Pavir.1NG309700, Pavir.1NG304500, Pavir.1KG382300, Pavir.1KG341400
   enzyme: ent-isokaurene C2/C3-hydroxylase [Zea mays], gene not recorded (protein Zm00001d014134_P001)
- a [procollagen]-L-proline + 2-oxoglutarate + dioxygen => a [procollagen] trans 4-hyroxy-L-proline + succinate + CO2 (EC 1.14.11.2; 1.14.11.2-RXN)
   enzyme: procollagen-proline 4-dioxygenase [Arabidopsis thaliana], encoded by AT2G43080, AT3G06300
- (+)-7-epi-jasmonoyl-L-phenylalanine + a reduced [NADPH-hemoprotein reductase] + dioxygen => (+)-7-epi-12-hydroxyjasmonoyl-L-phenylalanine + an oxidized [NADPH-hemoprotein reductase] + H2O (EC 1.14.14.48; RXN-18483)
   enzyme: jasmonoyl-phenylalanine-12-hydroxylase [Arabidopsis thaliana], encoded by CYP94B3 (AT3G48520); evidence: PMID 21516464. Note: CYP94B3 is a jasmonoyl-isoleucine-12-hydroxylase that catalyzes the formation of 12-hydroxyjasmonoyl-isoleucine (12-OH-JA-Ile) from jasmonoyl-isoleucine (JA-Ile). The enzymatic activity of this protein has been demonstrated by heterologous expression in yeast microsomes. Furthermore, a cyp94b3-1 Arabidopsis mutant accumulates elevated levels of JA-Ile and reduced levels of 12-OH-JA-Ile. By reducing the levels of this the biologically active phytohormone, CYP94B3 attenuates the jasmonic acid signaling cascade. Notably, CYP94B3 transcript levels rise in response to wounding suggesting that CYP94B3 might be part of a negative feedback control pathway. In accordance with this model, plants over-expressing CYP94B3 have several phenotypes indicative of reduced jasmonic acid levels, such as reduced pollen viability, aberrant flower and silique development, and increased susceptibility to a generalist insect (Spodoptera exigua). However, 12-OH-JA-Ile can still promote some binding of COI1 to JAZ repressor proteins, which should activate the JA signaling cascade. These findings indicate that 12-OH-JA-Ile may play a complex role in mediating jasmonate-releated responses.
- gibberellin A25 + 2-oxoglutarate + dioxygen => gibberellin A46 + succinate + CO2 (EC 1.14.11; RXN-6543)
   enzyme: gibberellin A25 hydroxylase [Cucurbita maxima], encoded by GA3ox1; evidence: PMID 9286114. Note: The gibberellin 2β,3β-hydroxylase (GA 2,3-OX) was first partially purified from the endosperm of Curcubita maxima. It was first demonstrated to allow the 3 -hydroxylation of GA15 into GA37, and was characterized as a 2-oxoglutarate-dependent GA 3 -hydroxylase, the activity of which was enhanced by the addition of ascorbate, Fe2+, DTT and catalase. Later, the gene encoding this protein was isolated from the endosperm of the same plant. This gene was expressed in E. coli. The recombinant gibberellin 3β-hydroxylase (GA3OX) present in the bacterial cell lysate was shown to have the 3β-hydroxylase activity previously reported with the native protein, but to also catalyze 2β-hydroxylations of GAs. Accordingly, the enzyme was renamed gibberellin 2 3 -hydroxylase. The bacterial cell lysate containing GA 2 3 -OX was used to assess the conversion efficiency of the protein towards a number of radiolabeled gibberellins (GAs). Of the various GAs tested GA15, GA24, GA25 and GA17 were found to be the best substrates for 3β-hydroxylation (GA12-aldehyde, GA12, GA9 and GA20 were also hydroxylated albeit less efficiently). Moreover, GA25, GA13, GA28 and GA4 (poorly) were 2β-hydroxylated. This demonstrates that Curcubita maxima gibberellin 2 3 -hydroxylase has a very broad susbtrate specificity. The recombinant enzyme, however, prefers substrates containing C20-alcohol, aldehyde or carboxylic acid groups, such as GA15, GA24, GA25, respectively. It catalyzes, at lower efficiency, the hydroxylation at position 2β of those GA precursors containing a C20-carboxylic acid group (GA25, GA13 and GA17). All other substrates, including C19 GAs, were only hydroxylated at the 3β position.
- L-tyrosine + dioxygen => dopaquinone + H2O (EC 1.14.18.1; MONOPHENOL-MONOOXYGENASE-RXN)
   enzyme: tyrosinase [Portulaca grandiflora], gene not recorded; inhibited by dioxygen, N-phenylthiourea, diethyldithiocarbamate; evidence: PMID 8660589. Note: tyrosinase - tyrosine hydroxylating activity EC 1.14.18.1 The enzyme catalyzing the formation of L-Dopa from tyrosine i.e. tyrosinase has been partially purified from callus cultures of Portulaca grandiflora. The enzyme activity of tyrosinase involves two reactions, the hydroxylation of tyrosine (TOH activity - EC 1.14.18.1) and the L-Dopa oxidation (DO activity - 1.10.3.1) that leads to the formation of dopaquinone. The TOH activity of the tyrosinase has been separated from the DO activity and biochemically characterized. Its substrate specificity for almost exclusively L-tyrosinase strongly indicates the involvement of this enzyme in the betalain biosynthetic route. This is supported by the strong correlation between tyrosinase activity and betacyanin content found in red beet seedlings. tyrosinase - dopa oxidase activity EC 1.10.3.1 The DO activity of the tyrosinase has been separated from the TOH activity and biochemically characterized. Although the substrate specificity (Km) for L-Dopa appears fairly high it still correlates to other characterized tyrosinases (DO activity) isolated from various plants. The enzyme expressed its highest activity at a pH of 7.0. The strong correlation between tyrosinase activity and betacyanin content found in red beet seedlings corroborates the involvement of this enzyme in the betalain biosynthesis.
- a flavanone + dioxygen + a reduced [NADPH-hemoprotein reductase] => a 3',5'-dihydroxy isoflavanone + H2O + an oxidized [NADPH-hemoprotein reductase] (EC 1.14.14.81; RXN-13192)
   enzyme: flavanoid 3',5'-hydroxylase [Catharanthus roseus], encoded by AJ011862; evidence: PMID 10476065. Note: The cDNA encoding flavonoid 3',5'-hydroxylase (F3'5'H) in Catharanthus roseus has been isolated and its molecular function determined by recombinant expression in Escherichia coli. The enzyme is a cytochrome P450 monooxygenase (CYP75A8) and was able to convert naringenin into both eriodictyol (3'-hydroxylation) and pentahydroxyflavanone (3'5'-hydroxylation). A detailed kinetic analysis indicated that eriodictyol was not further 5'-hydroxylated to form pentahydroxyflavanone until the supply of naringenin to produce eriodictyol was depleted. The best substrate was found to be naringenin (Km = 7 uM). The enzyme also 3',5'-hydroxylated with descending efficiency other 4'hydroxylated compounds such as apigenin, kaempferol, and dihydrokaempferol and the 3',4'-hydroxylated compounds luteolin, quercetin and dihydroquercetin. The enzyme has been located to the internal phloem of flower buds indicating that it is not attached to a multienzyme complex containing chalcone synthase which has been found in the upper epidermis of petals.
- oleate + NADH + dioxygen + H+ => ricinoleate + NAD+ + H2O (EC 1.14.13.26; RXN-11230)
   enzyme: oleate 12-hydroxylase [Ricinus communis], encoded by FAH12; evidence: PMID 9085577. Note: A cDNA clone was isolated from seeds of ricinus communis. The cDNA was recombinantly expressed in transgenic arabidopsis and Nicotiana. The cDNA encodes a gene named FAH12 it has 67% identity with arabodopsis oleate 12 desaturase. The protein sequence has 3 histidine rich motifs which are conserved across all membrane bound desaturases. The enzyme is specificaly expressed in seeds and where the product ricinoleic acid accumulates.
- gibberellin A17 + 2-oxoglutarate + dioxygen => gibberellin A28 + succinate + CO2 (EC 1.14.11; RXN-6546)
   enzyme: gibberellin A17,oxoglutarate:oxygen oxidoreductase [Cucurbita maxima], encoded by GA3ox1; evidence: PMID 9286114. Note: The gibberellin 2β,3β-hydroxylase (GA 2,3-OX) was first partially purified from the endosperm of Curcubita maxima. It was first demonstrated to allow the 3 -hydroxylation of GA15 into GA37, and was characterized as a 2-oxoglutarate-dependent GA 3 -hydroxylase, the activity of which was enhanced by the addition of ascorbate, Fe2+, DTT and catalase. Later, the gene encoding this protein was isolated from the endosperm of the same plant. This gene was expressed in E. coli. The recombinant gibberellin 3β-hydroxylase (GA3OX) present in the bacterial cell lysate was shown to have the 3β-hydroxylase activity previously reported with the native protein, but to also catalyze 2β-hydroxylations of GAs. Accordingly, the enzyme was renamed gibberellin 2 3 -hydroxylase. The bacterial cell lysate containing GA 2 3 -OX was used to assess the conversion efficiency of the protein towards a number of radiolabeled gibberellins (GAs). Of the various GAs tested GA15, GA24, GA25 and GA17 were found to be the best substrates for 3β-hydroxylation (GA12-aldehyde, GA12, GA9 and GA20 were also hydroxylated albeit less efficiently). Moreover, GA25, GA13, GA28 and GA4 (poorly) were 2β-hydroxylated. This demonstrates that Curcubita maxima gibberellin 2 3 -hydroxylase has a very broad susbtrate specificity. The recombinant enzyme, however, prefers substrates containing C20-alcohol, aldehyde or carboxylic acid groups, such as GA15, GA24, GA25, respectively. It catalyzes, at lower efficiency, the hydroxylation at position 2β of those GA precursors containing a C20-carboxylic acid group (GA25, GA13 and GA17). All other substrates, including C19 GAs, were only hydroxylated at the 3β position.
- (2R,3S,4S)-leucocyanidin + 2-oxoglutarate + dioxygen => H+ + cyanidin + succinate + CO2 + 2 H2O (EC 1.14.20.4; RXN-602)
   enzyme: cyanidin synthase [Ginkgo biloba], encoded by ANS/FLS; evidence: PMID 18779661. Note: The cDNA encoding the 2-oxoglutarate-iron dependent anthocyanidin synthase (ANS) converting the colorless (2R,3S,4S)-leucocyanidin into the colored cyanidin was identified in Ginkgo biloba. The protein was recombinant expressed in E. coli and its biochemical properties determined in vitro. It could be demonstrated that the anthocyanidin synthase was a bifunctional protein also accepting the dihydroflavonol (+)-taxifolin yielding quercetin, hence acting as a flavonol synthase (FLS). The ANS/FLS was expressed in most tissues of Ginkgo biloba except for stems and roots and coincided with the accumulation pattern of anthocyanins in this plant. The highest expression was found in mature fruits, stamens and ovules indicating the involvement of ANS/FLS in the anthocyanidin and flavonol biosynthetic pathways. It could be shown that abiotic stress such as cold, UV-B, sucrose, 2-chloroethylphosphonate, salicylate and 2-cis-abscisate strongly induced ANS in all tissues of Ginkgo. The induction of ANS/FLS in response to cold and UV-B could be explained by the presence of a light-responsive element in the up-stream region of the protein. The ANS/FLS protein possessed all four domains (two binding, one folding and one active site) typical for plant dioxygenases such as anthocyanidin synthase, flavonol synthase, flavanone 3-β-hydroxylase and flavone synthase.
   enzyme: leucoanthocyanidin dioxygenase [Arabidopsis thaliana], encoded by AT4G22880; evidence: PMID 9112784. Note: Cloned and characterized in (cloning based on EST YAY780).
- a dihydroceramide + dioxygen + NAD(P)H + H+ => a phytoceramide + NAD(P)+ + H2O (EC 1.14.13; RXN-7797)
   enzyme: sphingolipid long-chain base 4-hydroxylase [Zea mays], gene not recorded
- dioxygen + a reduced two electron carrier + all-trans neurosporene <=> 2 H2O + an oxidized electron carrier + all-trans-lycopene (EC 1.14.99.30; 1.14.99.30-RXN)
   enzyme: ζ-carotene desaturase [Arabidopsis thaliana], gene not recorded; evidence: PMID 9914519. Note: In light ζ-Carotene meets the stereospecific requirements of ζ-carotene desaturase and pro-lycopene is formed. The enzyme has been recombinantly expressed and purified in E. coli and its function demonstrated.
- linoleoyl-CoA + dioxygen + 2 ferrocytochrome b5 + 2 H+ => γ-linolenoyl-CoA + 2 H2O + 2 ferricytochrome b5 (EC 1.14.19.3; 1.14.19.3-RXN)
   enzyme: omega-6 fatty acid desaturase [Chlamydomonas reinhardtii], encoded by FAD6B (CHLREDRAFT_174831); evidence: PMID 17932292, 9498569. Note: Omega-6 fatty acid desaturase-like protein, protein similar to the DES6 described in AB007640 MapMan: 11.2.4 lipid metabolism.FA desaturation.omega 6 desaturase
   enzyme: omega-6 desaturase [Chlamydomonas reinhardtii], encoded by DES6 (CHLREDRAFT_56668); evidence: PMID 17932292, 9498569, 18545969. Note: DES6, omega-6-FAD, chloroplast isoform MapMan: 11.2.4 lipid metabolism.FA desaturation.omega 6 desaturase ProMEX peptides
   enzyme: linoleoyl-CoA desaturase [Physcomitrium patens], encoded by des6; evidence: PMID 9744093. Note: Experiments with either the Physcomitrella patens knock-out mutants or the yeast ectopic expression lines indicated that the P. patens Δ6-acyl-lipid desaturase converts linoleate and α-linolenate fatty acids to γ-linolenate and stearidonate fatty acids, respectively.
- gibberellin A13 + 2-oxoglutarate + dioxygen => gibberellin A43 + succinate + CO2 (EC 1.14.11; RXN-6542)
   enzyme: gibberellin A13,oxoglutarate:oxygen oxidoreductase [Cucurbita maxima], encoded by GA3ox1; evidence: PMID 9286114. Note: The gibberellin 2β,3β-hydroxylase (GA 2,3-OX) was first partially purified from the endosperm of Curcubita maxima. It was first demonstrated to allow the 3 -hydroxylation of GA15 into GA37, and was characterized as a 2-oxoglutarate-dependent GA 3 -hydroxylase, the activity of which was enhanced by the addition of ascorbate, Fe2+, DTT and catalase. Later, the gene encoding this protein was isolated from the endosperm of the same plant. This gene was expressed in E. coli. The recombinant gibberellin 3β-hydroxylase (GA3OX) present in the bacterial cell lysate was shown to have the 3β-hydroxylase activity previously reported with the native protein, but to also catalyze 2β-hydroxylations of GAs. Accordingly, the enzyme was renamed gibberellin 2 3 -hydroxylase. The bacterial cell lysate containing GA 2 3 -OX was used to assess the conversion efficiency of the protein towards a number of radiolabeled gibberellins (GAs). Of the various GAs tested GA15, GA24, GA25 and GA17 were found to be the best substrates for 3β-hydroxylation (GA12-aldehyde, GA12, GA9 and GA20 were also hydroxylated albeit less efficiently). Moreover, GA25, GA13, GA28 and GA4 (poorly) were 2β-hydroxylated. This demonstrates that Curcubita maxima gibberellin 2 3 -hydroxylase has a very broad susbtrate specificity. The recombinant enzyme, however, prefers substrates containing C20-alcohol, aldehyde or carboxylic acid groups, such as GA15, GA24, GA25, respectively. It catalyzes, at lower efficiency, the hydroxylation at position 2β of those GA precursors containing a C20-carboxylic acid group (GA25, GA13 and GA17). All other substrates, including C19 GAs, were only hydroxylated at the 3β position.
